Drug: Allylestrenol (JAN/INN)
KEGG drug D01374
Also called: Perselin (TN)

Properties:
  Formula: C21H32O
  Exact mass: 300.2453
  Mol weight: 300.48

Efficacy:
  Prostatic hyperplasia treatment, Progesterone receptor agonist

Targets:
  NR3C3 (PGR)

Pathways of the targets:
  Oocyte meiosis (hsa04114)
  Progesterone-mediated oocyte maturation (hsa04914)
  Estrogen signaling pathway (hsa04915)

Interactions:
  Drug interaction

Class:
  Hormonal agent
  DG02004  Progesterone
  DG01666  Progesterone receptor agonist

Classification:
  Anatomical Therapeutic Chemical (ATC) classification > G GENITO URINARY SYSTEM AND SEX HORMONES > G03 SEX HORMONES AND MODULATORS OF THE GENITAL SYSTEM > G03D PROGESTOGENS > G03DC Estren derivatives > G03DC01 Allylestrenol
  Drug groups > Hormonal agent > DG02004  Progesterone
  Drug groups > Hormonal agent > DG01666  Progesterone receptor agonist
  Target-based classification of drugs > Nuclear receptors > Estrogen like receptors > 3-Ketosteroid receptor > NR3C3 (PGR)

Comment:
  Estrene derivative
  Same as: C12811
  ATC code: G03DC01

Cross-references:
  CAS: 432-60-0
  PubChem: 7848437
  LigandBox: D01374
  NIKKAJI: J2.042G
